MNXR200516: A-adding tRNA nucleotidyltransferase

Reaction: diphosphate (MNXM11) + a tRNA containing a 3' CCA end (MNXM22244) = a tRNA containing a 3' CC end (MNXM1563199) + ATP (MNXM3)
Not balanced or not checked.
EC numbers: 2.7.7

The same reaction in each source database:
- MetaCyc RXN-24061 (A-adding tRNA nucleotidyltransferase): a tRNA containing a 3' CC end + ATP => a tRNA containing a 3' CCA end + diphosphate
